Ebf1: innate immunity interactions
Curated in InnateDB. Organism: Mus musculus.

- Ceacam1 interacts with Ebf1 (physical association; Ceacam1 dna). electrophoretic mobility supershift assay, precursor B cell, bone marrow, PMID 17429843
- Ebf1 interacts with Cd53 (physical association; Cd53 dna). electrophoretic mobility supershift assay, precursor B cell, bone marrow, PMID 17429843
- Ebf1 interacts with Cebpa (physical association; Ebf1 dna). chromatin immunoprecipitation assay, fibroblast, embryonic fibroblast cell line, PMID 17060461
- Ebf1 interacts with Cebpb (physical association; Ebf1 dna). chromatin immunoprecipitation assay, fibroblast, embryonic fibroblast cell line, PMID 17060461
- Ebf1 interacts with Cebpd (physical association; Ebf1 dna). chromatin immunoprecipitation assay, fibroblast, embryonic fibroblast cell line, PMID 17060461
- Ebf1 interacts with Irf8 (transcriptional regulation; Ebf1 dna). chromatin immunoprecipitation assays, B cell, follicular lymphoma cell, PMID 18799728
- Pax5 interacts with Ebf1 (physical association; Pax5 dna). unspecified method, PMID 12811842; chromatin immunoprecipitation assays, pro-B cell, PMID 19345119; electrophoretic mobility supershift assay, pro-B cell, PMID 19345119